# Map3k12 (mitogen-activated protein kinase kinase kinase 12)

Organism: Mus musculus
Source: PhosphoSitePlus regulatory sites

Modified sites with a known effect (6):
- T43 phosphorylation: CTPEKDLtPTQCVLR | function: protein stabilization | PMID 23979718
- K271 ubiquitylation: KIIHRDLkSPNMLIT | function: protein degradation; enzymatic activity, inhibited | note: Fkbp8 delayed axon degeneration in mouse sciatic nerves, competition between ubiquitination and SUMOylation | PMID 35101451
- S302 phosphorylation: SDKSTKMsFAGTVAW | domain PK_Tyr_Ser-Thr | function: protein stabilization | PMID 23979718
- S533 phosphorylation: RNVPQKLsPHSKRPD | function: protein stabilization | PMID 23979718
- S584 phosphorylation: KTRHRKAsAKGSCGD | function: enzymatic activity, inhibited | process: cell growth, induced | note: S584A T659A mutants have inhibited growth and increased kinase activity | PMID 25802931
- T659 phosphorylation: GARGRGAtGGARDPG | function: enzymatic activity, inhibited | process: cell growth, induced | note: S584A T659A mutants have inhibited growth and increased kinase activity | PMID 25802931

Protein type: EC 2.7.11.25; KINASE; Kinase, protein; Protein kinase, Ser/Thr (non-receptor); Protein kinase, TKL
UniProt: Q60700
